Relations of Homo sapiens SERPINB2 in Comparative Toxicogenomics Database, through Pathway Commons
This database curates links between chemicals and genes. Its gene-to-gene pairs are inferred by rule, often only because both genes are linked to the same chemical, so the cited papers may not show a direct effect.

SERPINB2 has its expression controlled by AHR [PMID 25445724]; IL1A; NOG [PMID 27188386]; PPARA [PMID 19710929]; TGFB1 [PMID 30165855]; TNF [PMID 18560533].
SERPINB2 is affected by (-)-demecolcine [PMID 23649840]; (-)-epigallocatechin 3-gallate [PMID 31195006]; 17beta-estradiol [PMID 16298037, 17404688, 30165855]; 2,2',4,4'-Tetrabromodiphenyl ether [PMID 23146750]; 2,2',5,5'-tetrachlorobiphenyl [PMID 36804509]; 2,3,7,8-tetrachlorodibenzodioxine [PMID 7646066, 8631129, 9934844, 10198199, 11281733, 12128104 and 18 more]; 2,3-dimethoxynaphthalene-1,4-dione [PMID 37788135]; 2-palmitoylglycerol [PMID 37199045]; 3,3',4,4',5-pentachlorobiphenyl [PMID 22262711, 23146750, 29947894]; 3,4-dichloroaniline [PMID 24172598]; 4-hydroxyphenyl retinamide [PMID 16671099]; 5-aza-2'-deoxycytidine [PMID 16367923]; 5-fluorouracil [PMID 16709241]; 9-cis-retinoic acid [PMID 15982314]; Arsenic Trioxide [PMID 14619570]; CH-223191 [PMID 23625689]; Copper [PMID 20971185]; Dasatinib [PMID 20579391]; Delta(9)-tetrahydrocannabinol [PMID 18454173]; Didecyldimethylammonium [PMID 32763356]; L-ascorbic acid [PMID 19197388]; Lasiocarpine [PMID 32234424]; N(alpha)-methyl-L-tryptophan [PMID 31054353]; O-methyleugenol [PMID 32234424]; PP2 [PMID 18388244].
SERPINB2 is affected by Polystyrenes [PMID 25102311]; S-(1,2-dichlorovinyl)-L-cysteine [PMID 35811015]; Vincristine [PMID 23649840]; Zinc deficiency [PMID 18316168]; acetylsalicylic acid [PMID 15456535]; aflatoxin B1 [PMID 20106945, 22100608, 32234424]; all-trans-4-oxoretinoic acid [PMID 15982314]; all-trans-retinoic acid [PMID 15075337, 15498508, 15982314, 33167477]; alpha-naphthoflavone [PMID 15075337, 22262711]; anthra[1,9-cd]pyrazol-6(2H)-one [PMID 12832416]; arachidonic acid [PMID 18388244]; aripiprazole [PMID 31476115]; benzene [PMID 21147609]; benzo[a]pyrene [PMID 20064835, 20106945, 21632981, 27901495, 32234424, 32717239]; benzo[a]pyrene diol epoxide I [PMID 20382639]; beryllium sulfate [PMID 16314022]; bis(2-chloroethyl) sulfide [PMID 25102026]; bis(2-ethylhexyl) phthalate [PMID 31163220]; butan-1-ol [PMID 29432896]; cadmium atom [PMID 24376830]; cadmium dichloride [PMID 18560533, 20061341, 24527689]; calcitriol [PMID 16002434]; cannabidiol [PMID 33244087, 36519830]; copper(II) sulfate [PMID 19549813]; crocidolite asbestos [PMID 25757056].
SERPINB2 is affected by curcumin [PMID 15713895]; diallyl trisulfide [PMID 34995734]; dichloromethane [PMID 30503853]; dimethylarsinous acid [PMID 23487506, 23876855]; dioxygen [PMID 20880076, 24236059, 26516004]; disodium selenite [PMID 24383545]; diuron [PMID 24172598]; dorsomorphin [PMID 27188386]; doxorubicin [PMID 29803840]; endosulfan [PMID 26159488]; ethanol [PMID 29432896]; folic acid [PMID 16361273]; formaldehyde [PMID 28937961]; fulvestrant [PMID 16298037]; hexane [PMID 30503853]; isobutanol [PMID 29432896]; isotretinoin [PMID 15982314]; lasalocid [PMID 37788135]; lipopolysaccharide [PMID 12057914, 18289624, 25613284, 35811015]; lucanthone [PMID 21148553]; malathion [PMID 37047231]; melphalan [PMID 22363485]; methylarsonous acid [PMID 23876855]; methylisothiazolinone [PMID 31629900]; nickel atom [PMID 23195993].
SERPINB2 is affected by nickel sulfate [PMID 22714537]; nifedipine [PMID 18388244]; ochratoxin A [PMID 18289624]; ozone [PMID 31476115, 33026818]; paracetamol [PMID 26690555]; perfluorobutyric acid [PMID 36251517]; perfluorooctanoic acid [PMID 36251517]; phenylmercury acetate [PMID 26272509, 27188386]; phorbol 13-acetate 12-myristate [PMID 8631129, 19945525]; pirinixic acid [PMID 19710929]; progesterone [PMID 17404688, 20864642, 21795739]; quercetin [PMID 21632981]; raloxifene hydrochloride [PMID 16202921, 16298037]; silicon dioxide [PMID 22300531, 23806026, 25351596]; sodium arsenite [PMID 23876855]; tamibarotene [PMID 15498508]; tamoxifen [PMID 16298037]; temozolomide [PMID 31758290]; tert-butyl hydroperoxide [PMID 15336504]; thapsigargin [PMID 19442820]; titanium dioxide [PMID 30910687]; tungsten molecular entity [PMID 28666766]; valproic acid [PMID 23179753, 28001369]; vanadyl sulfate [PMID 16330358].